Possible Homo sapiens genes, matched automatically to the figure's text: JAK3, IL13RA1, TYK2, SMAD2, SMAD3, SMAD4, ATF2, NLRP3, TNF

Caption: Molecular and cellular mechanisms of fibrosis. TGF-β recognizes and combines with TGF-βR II and TGF-βR I successively, and then, the glycine-serine- (GS-) rich region of TGF-βR I phosphorylates Smad2/3 to facilitate the formation of oligomeric complex with Smad4 and which translocates into the nucleus and participates in the transcription of fibrotic genes, such as galectin 3, collagen I, collagen III, α-SMA, and TGF-β. Besides that, the TGF-β signaling pathway can be activated by oxidative stress and cellular senescence, which further affects the activation of the downstream factors ASK-1. ASK-1 can promote MKK3/6 phosphorylation and which subsequently activates p38 MAPK and phosphorylates ATF2, thereby promoting the transcription of fibrosis-associated genes. NOX2/4 can stimulate ROS production and provoke the NF-κB signaling pathway to upregulate inflammatory-associated genes, such as NLRP3, IL-6, IL-1β, TNF-α, and MMPs, to promote the development of fibrosis. IL-4 and IL-13 secreted by Th2 cells can activate STAT6 and which can promote the expression of fibrotic genes and inflammatory cytokines to accelerate the process of fibrosis. Autophagy exerts a protective role in fibrotic diseases by downregulating the TGF-β/Smad4 pathway and NLRP3 inflammasome.
Paper: Gasotransmitters: Potential Therapeutic Molecules of Fibrotic Diseases. Yingqing Chen, et al. Oxid Med Cell Longev. 2021;2021:3206982. PMC8478550, F1
Pathway figure: Gasotransmitters: Potential Therapeutic Molecules of Fibrotic Diseases
